Curated chemical-gene interactions, Comparative Toxicogenomics Database
Organism: Hexaplex trunculus

The compound results in increased activity of protein:
- CAT (PMID 16257038)

Interactions in context:
- the compound promotes the reaction [Carbofuran results in decreased activity of ACHE protein] (PMID 16257038)
- [Carbofuran co-treated with the compound] results in increased activity of CAT protein (PMID 16257038)

Compound: Cadmium (MeSH D002104)
